11-Deoxylandomycinone (cpd19945) in ModelSEED biochemistry

formula C19H14O5, charge 0, mass 322.0; SMILES Cc1cc(O)c2c(c1)C[C@@H](O)C1=C2C(=O)c2cccc(O)c2C1=O; InChIKey GXZRNSVPVOEPLF-CYBMUJFWSA-N

KEGG C18682

Consumed in:
- 11-Deoxylandomycinone => Rabelomycin (rxn16187)
- 11-Deoxylandomycinone => Landomycin H (rxn16188)